iCstr1116FB23 (BioModels MODEL2304270004): Degradation of aromatic compounds
Organism: Corynebacterium striatum
6 reactions and 2 genes.

reaction | equation | compartment | EC | gene rule | PMID
3-hydroxycinnamate hydroxylase | 3-hydroxycinnamic acid + H+ + NADH + O2 => 2,3-dihydroxicinnamic acid + H2O + NAD+ | default | 1.14.13.127 | I6I73_08035 | -
2,3-dihydroxycinnamate 1,2-dioxygenase | 2,3-dihydroxicinnamic acid + O2 => H+ + 2-hydroxy-6-ketononatrienedioate | default | 1.13.11.16 | - | -
3 4 dihydroxyphenylacetate 2 3 dioxygenase | 3-4-Dihydroxyphenylacetate + O2 => 2-Hydroxy-5-carboxymethylmuconate-Semialdehyde + H+ | default | 1.13.11.15 | - | -
4 carboxy 2 hydroxymuconate 6 semialdehyde dehydrogenase | 2-Hydroxy-5-carboxymethylmuconate-Semialdehyde + H2O + NAD+ => 5-Carboxymethyl-2-hydroxymuconate + 2 H+ + NADH | default | 1.1.1.312, 1.2.1.60 | I6I73_08055 | -
5 carboxymethyl 2 hydroxymuconate delta isomerase | 5-Carboxymethyl-2-hydroxymuconate => 5-Carboxy-2-oxohept-3-enedioate | default | 5.3.3.10 | - | -
4-hydroxy-2-oxopentanoate aldolase | 4-Hydroxy-2-oxopentanoate => Acetaldehyde + Pyruvate | default | 4.1.2.n4, 4.1.3.39 | - | -